Fluorides (part 2 of 2)
Mus musculus, Comparative Toxicogenomics Database, MeSH D005459

- [Sodium Fluoride results in increased abundance of Fluorides] promotes the reaction [[sodium arsenite results in increased abundance of Arsenic] which results in increased apoptotic process], in Leydig Cells, Cell Line (PMID 35714946)
- [Sodium Fluoride results in increased abundance of Fluorides] which results in increased apoptotic process, in Leydig Cells, Cell Line (PMID 35714946)
- [Sodium Fluoride results in increased abundance of Fluorides] which results in increased apoptotic process, in Sertoli Cells, Cell Line (PMID 35714946)
- [Sodium Fluoride results in increased abundance of Fluorides] which affects ATP metabolic process, in Brain, Mitochondria (PMID 34780879)
- [[Sodium Fluoride results in increased abundance of Fluorides] which affects ATP metabolic process] which results in decreased abundance of Adenosine Triphosphate, in Brain, Mitochondria (PMID 34780879)
- [sodium arsenite results in increased abundance of Arsenic] promotes the reaction [[[Sodium Fluoride results in increased abundance of Fluorides] which results in decreased DNA replication] which results in decreased cell population proliferation], in Leydig Cells, Cell Line (PMID 35714946)
- [sodium arsenite results in increased abundance of Arsenic] promotes the reaction [[[Sodium Fluoride results in increased abundance of Fluorides] which results in decreased DNA replication] which results in decreased cell population proliferation], in Sertoli Cells, Cell Line (PMID 35714946)
- [Sodium Fluoride results in increased abundance of Fluorides] promotes the reaction [[[sodium arsenite results in increased abundance of Arsenic] which results in decreased DNA replication] which results in decreased cell population proliferation], in Leydig Cells, Cell Line (PMID 35714946)
- [Sodium Fluoride results in increased abundance of Fluorides] promotes the reaction [[[sodium arsenite results in increased abundance of Arsenic] which results in decreased DNA replication] which results in decreased cell population proliferation], in Sertoli Cells, Cell Line (PMID 35714946)
- [[Sodium Fluoride results in increased abundance of Fluorides] which results in decreased DNA replication] which results in decreased cell population proliferation, in Leydig Cells, Cell Line (PMID 35714946)
- [[Sodium Fluoride results in increased abundance of Fluorides] which results in decreased DNA replication] which results in decreased cell population proliferation, in Sertoli Cells, Cell Line (PMID 35714946)
- [sodium arsenite results in increased abundance of Arsenic] promotes the reaction [[Sodium Fluoride results in increased abundance of Fluorides] which results in decreased cellular metabolic process], in Leydig Cells, Cell Line (PMID 35714946)
- [sodium arsenite results in increased abundance of Arsenic] promotes the reaction [[Sodium Fluoride results in increased abundance of Fluorides] which results in decreased cellular metabolic process], in Sertoli Cells, Cell Line (PMID 35714946)
- [Sodium Fluoride results in increased abundance of Fluorides] promotes the reaction [[sodium arsenite results in increased abundance of Arsenic] which results in decreased cellular metabolic process], in Leydig Cells, Cell Line (PMID 35714946)
- [Sodium Fluoride results in increased abundance of Fluorides] promotes the reaction [[sodium arsenite results in increased abundance of Arsenic] which results in decreased cellular metabolic process], in Sertoli Cells, Cell Line (PMID 35714946)
- [Sodium Fluoride results in increased abundance of Fluorides] which results in decreased cellular metabolic process, in Leydig Cells, Cell Line (PMID 35714946)
- [Sodium Fluoride results in increased abundance of Fluorides] which results in decreased cellular metabolic process, in Sertoli Cells, Cell Line (PMID 35714946)
- [Sodium Fluoride results in increased abundance of Fluorides] which results in decreased cognition (PMID 34780879)
- [Arsenic co-treated with Fluorides] results in decreased collagen fibril organization, in Liver (PMID 38676876)
- [Arsenic co-treated with Fluorides] affects cysteine metabolic process, in Liver (PMID 38676876)
- [[Arsenic co-treated with Fluorides] affects cysteine metabolic process] which results in increased abundance of Cysteine, in Liver (PMID 38676876)
- [Arsenic co-treated with Fluorides] results in increased detection of oxidative stress, in Liver (PMID 38676876)
- [[Arsenic co-treated with Fluorides] results in increased detection of oxidative stress] which results in decreased abundance of Glutathione, in Liver (PMID 38676876)
- [[Arsenic co-treated with Fluorides] results in increased detection of oxidative stress] which results in increased abundance of 4-hydroxy-2-nonenal, in Liver (PMID 38676876)
- [[Arsenic co-treated with Fluorides] results in increased detection of oxidative stress] which results in increased protein modification process, in Liver (PMID 38676876)
- [[[Arsenic co-treated with Fluorides] results in increased detection of oxidative stress] which results in increased protein modification process] which results in increased abundance of 4-hydroxy-2-nonenal, in Liver (PMID 38676876)
- [Sodium Fluoride results in increased abundance of Fluorides] which results in decreased DNA replication, in Leydig Cells, Cell Line (PMID 35714946)
- [Sodium Fluoride results in increased abundance of Fluorides] which results in decreased DNA replication, in Sertoli Cells, Cell Line (PMID 35714946)
- [Arsenic co-treated with Fluorides] affects glutathione metabolic process, in Cerebral Cortex (PMID 37482551)
- [Arsenic co-treated with Fluorides] affects glutathione metabolic process, in Hippocampus (PMID 37482551)
- [[Arsenic co-treated with Fluorides] affects glutathione metabolic process] which results in decreased abundance of Glutathione, in Cerebral Cortex (PMID 37482551)
- [[Arsenic co-treated with Fluorides] affects glutathione metabolic process] which results in decreased abundance of Glutathione, in Hippocampus (PMID 37482551)
- Fluorides affects glutathione metabolic process, in Cerebral Cortex (PMID 37482551)
- Fluorides affects glutathione metabolic process, in Hippocampus (PMID 37482551)
- [Fluorides affects glutathione metabolic process] which results in decreased abundance of Glutathione, in Cerebral Cortex (PMID 37482551)
- [Fluorides affects glutathione metabolic process] which results in decreased abundance of Glutathione, in Hippocampus (PMID 37482551)
- [sodium arsenite results in increased abundance of Arsenic] promotes the reaction [[Sodium Fluoride results in increased abundance of Fluorides] which results in decreased glutathione peroxidase activity], in Leydig Cells, Cell Line (PMID 35714946)
- [sodium arsenite results in increased abundance of Arsenic] promotes the reaction [[Sodium Fluoride results in increased abundance of Fluorides] which results in decreased glutathione peroxidase activity], in Sertoli Cells, Cell Line (PMID 35714946)
- [Sodium Fluoride results in increased abundance of Fluorides] promotes the reaction [[sodium arsenite results in increased abundance of Arsenic] which results in decreased glutathione peroxidase activity], in Leydig Cells, Cell Line (PMID 35714946)
- [Sodium Fluoride results in increased abundance of Fluorides] promotes the reaction [[sodium arsenite results in increased abundance of Arsenic] which results in decreased glutathione peroxidase activity], in Sertoli Cells, Cell Line (PMID 35714946)
- [Sodium Fluoride results in increased abundance of Fluorides] which results in decreased glutathione peroxidase activity, in Brain (PMID 34780879)
- [Sodium Fluoride results in increased abundance of Fluorides] which results in decreased glutathione peroxidase activity, in Leydig Cells, Cell Line (PMID 35714946)
- [Sodium Fluoride results in increased abundance of Fluorides] which results in decreased glutathione peroxidase activity, in Sertoli Cells, Cell Line (PMID 35714946)
- [Arsenic co-treated with Fluorides] affects hydrogen sulfide biosynthetic process, in Cerebral Cortex (PMID 37482551)
- [Arsenic co-treated with Fluorides] affects hydrogen sulfide biosynthetic process, in Hippocampus (PMID 37482551)
- [[Arsenic co-treated with Fluorides] affects hydrogen sulfide biosynthetic process] which affects the abundance of Hydrogen Sulfide, in Cerebral Cortex (PMID 37482551)
- [[Arsenic co-treated with Fluorides] affects hydrogen sulfide biosynthetic process] which results in decreased abundance of Hydrogen Sulfide, in Hippocampus (PMID 37482551)
- Fluorides affects hydrogen sulfide biosynthetic process, in Cerebral Cortex (PMID 37482551)
- Fluorides affects hydrogen sulfide biosynthetic process, in Hippocampus (PMID 37482551)
- [Fluorides affects hydrogen sulfide biosynthetic process] which affects the abundance of Hydrogen Sulfide, in Cerebral Cortex (PMID 37482551)
- [Fluorides affects hydrogen sulfide biosynthetic process] which results in decreased abundance of Hydrogen Sulfide, in Hippocampus (PMID 37482551)
- [Arsenic co-treated with Fluorides] affects iron ion homeostasis, in Liver (PMID 38676876)
- [[Arsenic co-treated with Fluorides] affects iron ion homeostasis] which results in increased abundance of Iron, in Liver (PMID 38676876)
- [sodium arsenite results in increased abundance of Arsenic] promotes the reaction [[[Sodium Fluoride results in increased abundance of Fluorides] which results in decreased plasma membrane organization] which results in increased lactate dehydrogenase activity], in Leydig Cells, Cell Line, Extracellular Fluid (PMID 35714946)
- [Sodium Fluoride results in increased abundance of Fluorides] promotes the reaction [[[sodium arsenite results in increased abundance of Arsenic] which results in decreased plasma membrane organization] which results in increased lactate dehydrogenase activity], in Leydig Cells, Cell Line, Extracellular Fluid (PMID 35714946)
- [Sodium Fluoride results in increased abundance of Fluorides] promotes the reaction [[[sodium arsenite results in increased abundance of Arsenic] which results in decreased plasma membrane organization] which results in increased lactate dehydrogenase activity], in Sertoli Cells, Cell Line (PMID 35714946)
- [[Sodium Fluoride results in increased abundance of Fluorides] which results in decreased plasma membrane organization] which results in increased lactate dehydrogenase activity, in Leydig Cells, Cell Line, Extracellular Fluid (PMID 35714946)
- [Arsenic co-treated with Fluorides] results in increased L-alanine:2-oxoglutarate aminotransferase activity, in Serum (PMID 38676876)
- [[Arsenic co-treated with Fluorides] results in increased L-alanine:2-oxoglutarate aminotransferase activity] which results in increased activity of GPT protein, in Serum (PMID 38676876)
- Fluorides results in increased L-alanine:2-oxoglutarate aminotransferase activity, in Serum (PMID 38676876)
- [Fluorides results in increased L-alanine:2-oxoglutarate aminotransferase activity] which results in increased activity of GPT protein, in Serum (PMID 38676876)
- [sodium arsenite results in increased abundance of Arsenic] promotes the reaction [[[Sodium Fluoride results in increased abundance of Fluorides] which affects lipid catabolic process] which results in increased abundance of Malondialdehyde], in Leydig Cells, Cell Line (PMID 35714946)
- [sodium arsenite results in increased abundance of Arsenic] promotes the reaction [[[Sodium Fluoride results in increased abundance of Fluorides] which affects lipid catabolic process] which results in increased abundance of Malondialdehyde], in Sertoli Cells, Cell Line (PMID 35714946)
- [Sodium Fluoride results in increased abundance of Fluorides] which affects lipid catabolic process, in Leydig Cells, Cell Line (PMID 35714946)
- [Sodium Fluoride results in increased abundance of Fluorides] which affects lipid catabolic process, in Sertoli Cells, Cell Line (PMID 35714946)
- [[Sodium Fluoride results in increased abundance of Fluorides] which affects lipid catabolic process] which results in increased abundance of Malondialdehyde, in Leydig Cells, Cell Line (PMID 35714946)
- [[Sodium Fluoride results in increased abundance of Fluorides] which affects lipid catabolic process] which results in increased abundance of Malondialdehyde, in Sertoli Cells, Cell Line (PMID 35714946)
- [Arsenic co-treated with Fluorides] affects memory, in Cerebral Cortex (PMID 37482551)
- [Sodium Fluoride results in increased abundance of Fluorides] which results in decreased memory (PMID 29187078)
- [Arsenic co-treated with Fluorides] results in decreased mitochondrial DNA replication, in Liver (PMID 38676876)
- [Sodium Fluoride results in increased abundance of Fluorides] which results in decreased NADH dehydrogenase (ubiquinone) activity, in Brain, Mitochondria (PMID 34780879)
- [Sodium Fluoride results in increased abundance of Fluorides] which results in increased neuron death, in CA1 Region, Hippocampal (PMID 34780879)
- [Sodium Fluoride results in increased abundance of Fluorides] which results in increased neuron death, in CA3 Region, Hippocampal (PMID 34780879)
- [Sodium Fluoride results in increased abundance of Fluorides] which results in increased neuron death, in Dentate Gyrus (PMID 34780879)
- [[Sodium Fluoride results in increased abundance of Fluorides] which results in increased neuron death] which results in decreased synapse, in CA1 Region, Hippocampal (PMID 34780879)
- [Sodium Fluoride results in increased abundance of Fluorides] which results in decreased plasma membrane organization, in Leydig Cells, Cell Line (PMID 35714946)
- [Sodium Fluoride results in increased abundance of Fluorides] promotes the reaction [[[sodium arsenite results in increased abundance of Arsenic] which affects reactive oxygen species metabolic process] which results in increased abundance of Hydroxyl Radical], in Leydig Cells, Cell Line (PMID 35714946)
- [Sodium Fluoride results in increased abundance of Fluorides] which affects reactive oxygen species metabolic process, in Brain, Mitochondria (PMID 34780879)
- [Sodium Fluoride results in increased abundance of Fluorides] which affects reactive oxygen species metabolic process, in Sertoli Cells, Cell Line (PMID 35714946)
- [[Sodium Fluoride results in increased abundance of Fluorides] which affects reactive oxygen species metabolic process] which results in increased abundance of Hydroxyl Radical, in Sertoli Cells, Cell Line (PMID 35714946)
- [[Sodium Fluoride results in increased abundance of Fluorides] which affects reactive oxygen species metabolic process] which results in increased abundance of Reactive Oxygen Species, in Brain, Mitochondria (PMID 34780879)
- [Sodium Fluoride results in increased abundance of Fluorides] which affects regulation of mitochondrial membrane potential, in Brain, Mitochondria (PMID 34780879)
- Fluorides affects spermatogenesis, in Testis, Spermatocytes (PMID 37269891)
- Fluorides affects spermatogenesis, in Testis, Spermatids (PMID 37269891)
- IL17A protein affects the reaction [Melatonin affects the reaction [Fluorides affects spermatogenesis]], in Testis, Spermatids (PMID 37269891)
- Melatonin affects the reaction [Fluorides affects spermatogenesis], in Testis, Spermatids (PMID 37269891)
- Fluorides results in decreased sperm motility, in Spermatozoa (PMID 37269891)
- Melatonin inhibits the reaction [Fluorides results in decreased sperm motility], in Spermatozoa (PMID 37269891)
- [[sodium arsenite results in increased abundance of Arsenic] co-treated with [Sodium Fluoride results in increased abundance of Fluorides]] results in decreased superoxide dismutase activity, in Sertoli Cells, Cell Line (PMID 35714946)
- [Sodium Fluoride results in increased abundance of Fluorides] which results in decreased superoxide dismutase activity, in Leydig Cells, Cell Line (PMID 35714946)
